Organism: Homo sapiens

Regulation collected from pathway and interaction resources:
- F2 (Prothrombin) activates [this gene product] [CellChatDB, CellPhoneDB, CellTalkDB, EMBRACE, Fantom5, HPMR, HPRD, Ramilowski2015, SIGNOR, STRING, Wang, connectomeDB2020, iTALK; PMID 1135698512732210, 11356985, 12732212, 13]
- CTSG (Cathepsin G) activates [this gene product] [CellChatDB, HPRD, Wang; PMID 11307827]
- SRC (Proto-oncogene tyrosine-protein kinase Src) activates [this gene product] [DOMINO, SPIKE, Wang; PMID 17474147]
- Signalling regulators without a cited paper, each activates [this gene product]: GZMA, PLG, PRSS1, PRSS2, PRSS3 [CellChatDB, Wang]; NECTIN3, PRKCI, PRR3 [KEGG]; ROCK1, ROCK2 [Wang]
- AR (Androgen receptor) regulates transcription of [this gene product] [HTRIdb; PMID 20610535]
- E2F4 (Transcription factor E2F4) regulates transcription of [this gene product] [HTRIdb; PMID 17531812]
- hsa-miR-582-5p targets the mRNA of [this gene product] [miRTarBase; PMID 36540097]
- Binding partners, no direction known: ABL1 [DOMINO, SPIKE; PMID 17474147]; CRK [DOMINO, SPIKE; PMID 17474147]; F11R [HPRD, KEGG; PMID 17057644]; FYN [DOMINO, SPIKE; PMID 17474147]; GRB2 [DOMINO, SPIKE; PMID 17474147]; NCK1 [DOMINO, SPIKE; PMID 17474147]; PARD6A [KEGG, Wang]; PLCG1 [DOMINO, InnateDB, SPIKE; PMID 17474147]

Intercellular roles and location: cell surface, ecm, extracellular, intracellular, ligand, plasma membrane, plasma membrane transmembrane, receptor, transmembrane

Target: F2RL2
Identifier: O00254
Protein name: Proteinase-activated receptor 3